Zswim9 (MGI:MGI:2447816)
Organism: Mus musculus
Type: Gene Ontology causal activity model

Annotated activities:
- Zswim9 acts causally upstream of or within hematopoietic progenitor cell differentiation [genetic interaction: PMID 24029230]